One subsystem of Nogales2020 - Genome-scale metabolic network of Pseudomonas putida (iJN1462) (BioModels BIOMD0000001093), a genome-scale metabolic model of Pseudomonas putida: 4 reactions and 5 genes.
The model assigns no subsystems; reactions are grouped by the KEGG pathway of their KEGG reaction, so a group may be only a fragment of its pathway.

- D-Glyceraldehyde + H2O + NAD+ <=> (R)-Glycerate + 2 H+ + NADH in the cytosol. D-Glyceraldehyde dehydrogenase (EC 1.2.1.3), encoded by aldB-I or PP_2694.
- ATP + (R)-Glycerate => 3-Phospho-D-glycerate + ADP + H+ in the cytosol. Glycerate kinase (EC 2.7.1.31), encoded by garK.
- D-Glyceraldehyde + H+ + NADH <=> Glycerol + NAD+ in the cytosol. Alcohol dehydrogenase (glycerol) (EC 1.1.1.72, 1.1.1.21), encoded by aldB-I or PP_2694 or frmA.
- ATP + Glycerol => ADP + Glycerol 3-phosphate + H+ in the cytosol. Glycerol kinase (EC 2.7.1.30), encoded by glpK.

Subsystem: Glycerolipid metabolism